MNXR164214: reaction in the MetaNetX namespace

Reaction: aeruginascin (MNXM1100390) + S-adenosyl-L-homocysteine (MNXM1102167) + H(+) (MNXM1) = psilocybin (MNXM12807) + S-adenosyl-L-methionine (MNXM1363767)
Mass and charge balanced.
Compounds:
- aeruginascin (MNXM1100390; chebi:193060), C13H18N2O4P, charge -1, SMILES C[N+](C)(C)CCC1=CNC2=C1C(OP(=O)([O-])[O-])=CC=C2
- S-adenosyl-L-homocysteine (MNXM1102167; chebi:57856), C14H20N6O5S, charge 0, SMILES NC1=NC=NC2=C1N=CN2[C@@H]1O[C@H](CSCC[C@H]([NH3+])C(=O)[O-])[C@@H](O)[C@H]1O
- H(+) (MNXM1; mnx:PROTON), H, charge 1, SMILES [H+]
- psilocybin (MNXM12807; chebi:139072), C12H16N2O4P, charge -1, SMILES C[NH+](C)CCC1=CNC2=CC=CC(OP(=O)([O-])[O-])=C12
- S-adenosyl-L-methionine (MNXM1363767; chebi:59789), C15H23N6O5S, charge 1, SMILES C[S+](CC[C@H]([NH3+])C(=O)[O-])C[C@H]1O[C@@H](N2C=NC3=C2N=CN=C3N)[C@H](O)[C@@H]1O
EC numbers: 2.1.1

The same reaction in each source database:
- MetaCyc RXN-19123: S-adenosyl-L-methionine + psilocybin => S-adenosyl-L-homocysteine + aeruginascin + H+
- ModelSEED rxn42338: S-Adenosyl-L-methionine + Psilocybin = S-Adenosyl-homocysteine + H+ + 3-(2-trimethylaminoethyl)indol-4-yl dihydrogen phosphate
